# protein phosphatase 1B
KEGG ortholog K04461
Symbol: PPM1B, PP2CB
EC: 3.1.3.16

Pathways
MAPK signaling pathway (map04010)
MAPK signaling pathway - fly (map04013)

Functional classification
KEGG Orthology (KO) > Brite Hierarchies > Protein families: metabolism > Protein phosphatases and associated proteins
Enzymes > 3. Hydrolases > 3.1  Acting on ester bonds > 3.1.3  Phosphoric-monoester hydrolases > 3.1.3.16  protein-serine/threonine phosphatase
Protein phosphatases and associated proteins > Protein serine/threonine phosphatases > Mg2+- or Mn2+- dependent protein phosphatases (PPMs) > PPM1 phosphatases (PP2C)

Genes in model organisms
Homo sapiens (human): PPM1B
Mus musculus (house mouse): Ppm1b
Drosophila melanogaster (fruit fly): alph, Nil
Caenorhabditis elegans (nematode): ppm-1.A
Rattus norvegicus (rat): Ppm1b
Danio rerio (zebrafish): ppm1bb, ppm1ba

Cross-references
GO: 0004722

References
Sun W et al. PPM1A and PPM1B act as IKKbeta phosphatases to terminate TNFalpha-induced IKKbeta-NF-kappaB activation. Cell Signal 21:95-102 (2009) PMID:18930133
Zhao Y et al. PPM1B negatively regulates antiviral response via dephosphorylating TBK1. Cell Signal 24:2197-204 (2012) PMID:22750291
Marley AE et al. The cloning expression and tissue distribution of human PP2Cbeta. FEBS Lett 431:121-4 (1998) PMID:9684878
